Relations of Homo sapiens BHLHA15 in Comparative Toxicogenomics Database, through Pathway Commons
This database curates links between chemicals and genes. Its gene-to-gene pairs are inferred by rule, often only because both genes are linked to the same chemical, so the cited papers may not show a direct effect.

BHLHA15 is affected by 17beta-estradiol [PMID 23019147]; CGP 52608 [PMID 28238834]; DDD [PMID 28263720]; DDE [PMID 28263720]; DDT [PMID 28263720]; Lactic Acid [PMID 30851411]; aldrin [PMID 28263720]; aristolochic acid A [PMID 33212167]; benzo[a]pyrene [PMID 27901495]; cisplatin [PMID 27392435]; dicrotophos [PMID 28302478]; dieldrin [PMID 28263720]; endrin [PMID 28263720]; genistein [PMID 23019147]; hexachlorocyclohexane [PMID 28263720]; simvastatin [PMID 28263720]; urethane [PMID 28818685]; valproic acid [PMID 29154799].
BHLHA15 is in a complex with RORA.